Citrate cycle (TCA cycle)

ModelSEED model template for archaea, version 6. Each reaction is followed by the functional roles that bring it into a model.

NAD + Isocitrate => NADH + CO2 + 2-Oxoglutarate (rxn00505; conditional)
2-Oxoglutarate + TPP + H+ => CO2 + 3-Carboxy-1-hydroxypropyl-ThPP (rxn00441; conditional)
  requires: 2-oxoglutarate dehydrogenase E1 component (EC 1.2.4.2)
Lipoamide + 3-Carboxy-1-hydroxypropyl-ThPP <=> TPP + S-Succinyldihydrolipoamide (rxn02376; conditional)
  requires: 2-oxoglutarate dehydrogenase E1 component (EC 1.2.4.2)
Succinyl-CoA + Dihydrolipoamide <=> CoA + S-Succinyldihydrolipoamide (rxn01872; conditional)
  requires: Dihydrolipoamide succinyltransferase component (E2) of 2-oxoglutarate dehydrogenase complex (EC 2.3.1.61)
CoA + Succinate + ITP <=> Phosphate + Succinyl-CoA + IDP (rxn00520; conditional)
  requires: Succinyl-CoA ligase [GDP-forming] beta chain (EC 6.2.1.4)
NADP + Isocitrate <=> NADPH + H+ + Oxalosuccinate (rxn01387; conditional)
  requires: Isocitrate dehydrogenase [NADP] (EC 1.1.1.42)
H+ + Oxalosuccinate => CO2 + 2-Oxoglutarate (rxn00199; conditional)
  requires: Isocitrate dehydrogenase [NADP] (EC 1.1.1.42)